Candidate Homo sapiens genes, from OCR of the figure and alias matching: GON7, SH2D2A, LAGE3, OSGEP, YRDC, TP53RK, MFAP1, TPRKB, OSGEPL1

Caption: Diversity in the biosynthesis pathway of the universal tRNA modification t6A. The formation of TC-AMP is catalyzed by the same enzyme family in all organisms (TsaC/Sua5). Sua5p contains a TsaC domain plus an additional C-terminal domain, called Sua5, that has yet to be characterized. To transfer threonylcarbamoyl (TC) to tRNA, bacteria require TsaBDE, while archaea and eukaryotes use the KEOPS complex (composed of Kae1, Bud32, Cgi121, and Pcc1 proteins; Gon7 is found exclusively in fungi).
Paper: Cross Kingdom Functional Conservation of the Core Universally Conserved Threonylcarbamoyladenosine tRNA Synthesis Enzymes. Patrick C. Thiaville, et al. Eukaryot Cell. 2014 Sep;13(9):1222-1231. PMC4187629, F1
Pathway figure: Diversity in the biosynthesis pathway of the universal tRNA modification t6A
